Pathway figure: Th17 Pathway in Vascular Inflammation: Culprit or Consort?
Paper: The Th17 Pathway in Vascular Inflammation: Culprit or Consort?. Marie Robert, et al. Front Immunol. 2022;13:888763. PMC9035791, F4
Candidate Homo sapiens genes, from OCR of the figure and alias matching: RORC, IL18, FOXP3

Caption: Tools for targeting the IL-17/Th17 pathway in vasculitis. T-helper (Th) 17 differentiation is a multi-step process with different cytokines involved. Their inhibitions could act on Th17 differentiation and modify the course of vasculitis. The first step of Th17 differentiation is mediated by interleukin (IL)-1ß and IL-6. Inhibitors of IL-1ß (canakinumab, gevokizumab) or IL-1 receptor antagonist (anakinra) are available and some were tested in vasculitis. Inhibitors of IL-6 (sirukumab) or of its receptor (tocilizumab) were approved in selected giant-cell arteritis (GCA) patients. IL-6 inhibition also acts on the Th17/regulatory T cells (Treg) dysregulation that occurs in vasculitis. Another way to modulate the Th17/Treg balance is to use low-dose of IL-2. Receptor-related orphan receptor (RORc) inhibition also suppresses Th17 lineage. Then, IL-23 is required for Th17 differentiation and ustekinumab is an inhibitor of the IL-12/IL-23 axis, guselkumab specifically targets IL-23. Promising results in Behçet disease (BD) are described. After their differentiation, Th17 cells produce IL-17A which could be inhibited by secukinumab or ixekizumab. Bispecific antibodies against IL-17A/IL-17F are currently developing with bimekizumab. brodalumab is an IL-17 receptor antagonist. All biologics targeting directly the IL-17 pathway are represented but secukinumab was the only one tested in vasculitis.
